Pathway figure: Small subnetwork identified for the shift from glucose to ethanol as carbon source
Paper: Metabolic network driven analysis of genome-wide transcription data from Aspergillus nidulans. Helga David, et al. Genome Biol. 2006;7(11):R108-R108. PMC1794588, Figure 3
Possible Homo sapiens genes, matched automatically to the figure's text: AIDA, ACE, PKIA, MAL

Caption: Small subnetwork identified for the shift from glucose to ethanol as carbon source. Genes marked red are upregulated and genes marked green are downregulated upon the shift. The metabolic map is simplified (many transport reactions are not included and the two steps of the glycoxylate pathway [encoded by the genes acuD and acuE] are placed in the mitochondria even though they are really located in the glyoxysomes). Conversions that involve several steps are indicated by dashed arrows. The metabolites are as follows: ACCOA, acetyl-CoA; ACE, acetate; ACHO, acetaldehyde; CIT, citrate; F16BP, fructose 1,6-bisphosphate; F6P, fructose 6-phosphate; G6P, glucose 6-phosphate; GLY, glyoxylate; ICIT, isocitrate; MAL, malate; OAA, oxaloacetate; PEP, phosphoenolpyruvate; PYR, pyruvate; SUC, succinate.
